MNXR144598: D-glucose:ubiquinone oxidoreductase

Reaction: ubiquinol-2 + D-glucono-1,5-lactone = D-glucose + ubiquinone-2
Mass and charge balanced.
Compounds:
- ubiquinol-2 (MNXM13204; chebi:167578), C19H28O4, charge 0, SMILES COC1=C(O)C(C)=C(C/C=C(\C)CCC=C(C)C)C(O)=C1OC
- D-glucono-1,5-lactone (MNXM1369177; chebi:16217), C6H10O6, charge 0, SMILES O=C1O[C@H](CO)[C@@H](O)[C@H](O)[C@H]1O
- D-glucose (MNXM1364061; chebi:4167), C6H12O6, charge 0, SMILES OC[C@H]1OC(O)[C@H](O)[C@@H](O)[C@@H]1O
- ubiquinone-2 (MNXM723089; chebi:46372), C19H26O4, charge 0, SMILES COC1=C(OC)C(=O)C(C/C=C(\C)CCC=C(C)C)=C(C)C1=O
EC numbers: 1.1.5.2 (quinoprotein glucose dehydrogenase (PQQ, quinone))

The same reaction in each source database:
- ModelSEED rxn07122 (D-glucose:ubiquinone oxidoreductase; R06620): D-Glucose + Q = Gluconolactone + QH2
